microRNA: hsa-miR-4663
Species: Mus musculus
Database: miRTarBase
Content: experimentally tested microRNA to target interactions; genes are those of the organism named

Weak evidence from HITS-CLIP聽, PMID 24038734 (2):
Map4, Tnfrsf10b
